Curated chemical-gene interactions, Comparative Toxicogenomics Database
Organism: Mus musculus

The compound results in increased expression of mRNA:
- Bglap (PMID 11113387)
- Tnfrsf11b (PMID 31173816)

The compound results in increased activity of protein:
- Alpl (PMID 11113387)

The compound results in increased carboxylation of protein:
- Bglap (PMID 31173816)

Interactions in context:
- Warfarin inhibits the reaction [the compound results in increased carboxylation of BGLAP protein] (PMID 31173816)
- the compound inhibits the reaction [Calcitriol results in increased expression of TNFSF11 mRNA] (PMID 11113387)

Effects on cell and tissue processes:
- the compound results in increased alkaline phosphatase activity, in Skull, Cell Line (PMID 31173816)
- the compound results in increased bone mineralization, in Skull, Cell Line (PMID 31173816)
- Warfarin affects the reaction [the compound results in increased bone mineralization], in Skull, Cell Line (PMID 31173816)
- the compound results in increased cellular metabolic process, in Skull, Cell Line (PMID 31173816)
- [lipopolysaccharide, Escherichia coli O111 B4 affects vitamin K metabolic process] which results in increased abundance of the compound, in Colon (PMID 38729284)

Compound: menatetrenone (MeSH C030814)
